EC 4.2.1.9: dihydroxy-acid dehydratase (part 2 of 2)

Reaction catalysed:
- (2R)-2,3-dihydroxy-3-methylbutanoate = 3-methyl-2-oxobutanoate + H2O
Class: Lyases (EC 4.-.-.-) > Carbon-oxygen lyases (EC 4.2.-.-) > Hydro-lyases (EC 4.2.1.-)
Rhea reactions: (2R)-2,3-dihydroxy-3-methylbutanoate = 3-methyl-2-oxobutanoate + H2O (RHEA:24809); (2R,3R)-2,3-dihydroxy-3-methylpentanoate = (S)-3-methyl-2-oxopentanoate + H2O (RHEA:27694)
Cofactors recorded on its proteins: [2Fe-2S] cluster (584), Mg(2+) (584)
Pathways recorded on its proteins:
- Amino-acid biosynthesis; L-isoleucine biosynthesis; L-isoleucine from 2-oxobutanoate (584)
- Amino-acid biosynthesis; L-valine biosynthesis; L-valine from pyruvate (584)

- Methanoculleus marisnigri (strain ATCC 35101 / DSM 1498 / JR1): ilvD (A3CU68)
- Methanopyrus kandleri (strain AV19 / DSM 6324 / JCM 9639 / NBRC 100938): ilvD (Q8TW40)
- Methanoregula boonei (strain DSM 21154 / JCM 14090 / 6A8): ilvD (A7I7L0)
- Methanosarcina acetivorans (strain ATCC 35395 / DSM 2834 / JCM 12185 / C2A): ilvD1 (Q8TPV2), ilvD2 (Q8TKM8)
- Methanosarcina barkeri (strain Fusaro / DSM 804): ilvD (Q46AU2)
- Methanosarcina mazei (strain ATCC BAA-159 / DSM 3647 / Goe1 / Go1 / JCM 11833 / OCM 88) (Methanosarcina frisia): ilvD (Q8Q078)
- Methanosphaera stadtmanae (strain ATCC 43021 / DSM 3091 / JCM 11832 / MCB-3): ilvD (Q2NE10)
- Methanospirillum hungatei JF-1 (strain ATCC 27890 / DSM 864 / NBRC 100397 / JF-1): ilvD (Q2FMZ1)
- Methanothermobacter thermautotrophicus (strain ATCC 29096 / DSM 1053 / JCM 10044 / NBRC 100330 / Delta H) (Methanobacterium thermoautotrophicum): ilvD (O27498)
- Methanothrix thermoacetophila (strain DSM 6194 / JCM 14653 / NBRC 101360 / PT) (Methanosaeta thermophila): ilvD (A0B6Y9)
- Methylibium petroleiphilum (strain ATCC BAA-1232 / LMG 22953 / PM1): ilvD (A2SFL0)
- Methylobacillus flagellatus (strain ATCC 51484 / DSM 6875 / VKM B-1610 / KT): ilvD (Q1H4H6)
- Methylocella silvestris (strain DSM 15510 / CIP 108128 / LMG 27833 / NCIMB 13906 / BL2): ilvD (B8EQC8)
- Methylococcus capsulatus (strain ATCC 33009 / NCIMB 11132 / Bath): ilvD (Q606D6)
- Microcystis aeruginosa (strain NIES-843 / IAM M-2473): ilvD (B0JJP7)
- Moorella thermoacetica (strain ATCC 39073 / JCM 9320): ilvD (Q2RG93)
- Mycobacterium avium (strain 104): ilvD (A0QMH2)
- Mycobacterium bovis (strain ATCC BAA-935 / AF2122/97): ilvD (P65155)
- Mycobacterium leprae (strain TN): ilvD (O06069)
- Mycobacterium sp. (strain JLS): ilvD (A3PSS2)
- Mycobacterium tuberculosis (strain ATCC 25618 / H37Rv): ilvD (P9WKJ5)
- Mycobacterium tuberculosis (strain CDC 1551 / Oshkosh): ilvD (P9WKJ4)
- Mycobacterium ulcerans (strain Agy99): ilvD (A0PMV4)
- Mycolicibacterium paratuberculosis (strain ATCC BAA-968 / K-10) (Mycobacterium paratuberculosis): ilvD (Q73TT7)
- Natronomonas pharaonis (strain ATCC 35678 / DSM 2160 / CIP 103997 / JCM 8858 / NBRC 14720 / NCIMB 2260 / Gabara) (Halobacterium pharaonis): ilvD (Q3IMV2)
- Nautilia profundicola (strain ATCC BAA-1463 / DSM 18972 / AmH): ilvD (B9L6Y0)
- Neisseria gonorrhoeae (strain ATCC 700825 / FA 1090): ilvD (Q5F8G6)
- Neisseria meningitidis serogroup A / serotype 4A (strain DSM 15465 / Z2491): ilvD (Q9JUE0)
- Neisseria meningitidis serogroup B (strain ATCC BAA-335 / MC58): ilvD1 (Q9JS61)
- Neisseria meningitidis serogroup C / serotype 2a (strain ATCC 700532 / DSM 15464 / FAM18): ilvD (A1KU04)
- Nitratidesulfovibrio vulgaris (strain ATCC 29579 / DSM 644 / CCUG 34227 / NCIMB 8303 / VKM B-1760 / Hildenborough) (Desulfovibrio vulgaris): ilvD (Q725Q1)
- Nitratidesulfovibrio vulgaris (strain DP4) (Desulfovibrio vulgaris): ilvD (A1V9E1)
- Nitratidesulfovibrio vulgaris (strain DSM 19637 / Miyazaki F) (Desulfovibrio vulgaris): ilvD (B8DMM1)
- Nitratiruptor sp. (strain SB155-2): ilvD (A6Q182)
- Nitrobacter hamburgensis (strain DSM 10229 / NCIMB 13809 / X14): ilvD (Q1QRS7)
- Nitrobacter winogradskyi (strain ATCC 25391 / DSM 10237 / CIP 104748 / NCIMB 11846 / Nb-255): ilvD (Q3SW60)
- Nitrosococcus oceani (strain ATCC 19707 / BCRC 17464 / JCM 30415 / NCIMB 11848 / C-107): ilvD (Q3J9N3)
- Nitrosomonas europaea (strain ATCC 19718 / CIP 103999 / KCTC 2705 / NBRC 14298): ilvD (Q82XY7)
- Nitrosomonas eutropha (strain DSM 101675 / C91 / Nm57): ilvD (Q0ADX6)
- Nitrosospira multiformis (strain ATCC 25196 / NCIMB 11849 / C 71): ilvD (Q2YC67)
- Nocardia farcinica (strain IFM 10152): ilvD1 (Q5Z0M2), ilvD2 (Q5YX61), ilvD3 (Q5YRV8)
- Nocardioides sp. (strain ATCC BAA-499 / JS614): ilvD (A1SM84)
- Nostoc punctiforme (strain ATCC 29133 / PCC 73102): ilvD (B2J456)
- Nostoc sp. (strain PCC 7120 / SAG 25.82 / UTEX 2576): ilvD (Q8YTE6)
- Novosphingobium aromaticivorans (strain ATCC 700278 / DSM 12444 / CCUG 56034 / CIP 105152 / NBRC 16084 / F199): ilvD (Q2G7E9)
- Oceanobacillus iheyensis (strain DSM 14371 / CIP 107618 / JCM 11309 / KCTC 3954 / HTE831): ilvD (Q8EN63)
- Oleidesulfovibrio alaskensis (strain ATCC BAA-1058 / DSM 17464 / G20) (Desulfovibrio alaskensis): ilvD (Q317H9)
- Parabacteroides distasonis (strain ATCC 8503 / DSM 20701 / CIP 104284 / JCM 5825 / NCTC 11152): ilvD (A6LDP0)
- Paracidovorax citrulli (strain AAC00-1) (Acidovorax citrulli): ilvD (A1TMA7)
- Paracoccus denitrificans (strain Pd 1222): ilvD (A1B673)
- Parafrankia sp. (strain EAN1pec): ilvD (A8L8S7)
- Paramagnetospirillum magneticum (strain ATCC 700264 / AMB-1) (Magnetospirillum magneticum): ilvD (Q2W485)
- Parasynechococcus marenigrum (strain WH8102): ilvD (Q7U763)
- Parvibaculum lavamentivorans (strain DS-1 / DSM 13023 / NCIMB 13966): ilvD (A7HXI4)
- Pasteurella multocida (strain Pm70): ilvD (P57957)
- Pectobacterium atrosepticum (strain SCRI 1043 / ATCC BAA-672) (Erwinia carotovora subsp. atroseptica): ilvD (Q6CZC7)
- Pectobacterium carotovorum subsp. carotovorum (strain PC1): ilvD (C6DHH1)
- Pelagibacter ubique (strain HTCC1062): ilvD (Q4FM19)
- Pelobacter propionicus (strain DSM 2379 / NBRC 103807 / OttBd1): ilvD (A1AS43)
- Pelodictyon phaeoclathratiforme (strain DSM 5477 / BU-1): ilvD (B4SDK2)
- Penicillium brasilianum: pbrD (A0A0F7TWW9)
- Persephonella marina (strain DSM 14350 / EX-H1): ilvD (C0QUI2)
- Phocaeicola vulgatus (strain ATCC 8482 / DSM 1447 / JCM 5826 / CCUG 4940 / NBRC 14291 / NCTC 11154) (Bacteroides vulgatus): ilvD (A6L3E7)
- Photobacterium profundum (strain SS9): ilvD (Q6LLH7)
- Photorhabdus laumondii subsp. laumondii (strain DSM 15139 / CIP 105565 / TT01) (Photorhabdus luminescens subsp. laumondii): ilvD (Q7MYJ5)
- Picrophilus torridus (strain ATCC 700027 / DSM 9790 / JCM 10055 / NBRC 100828 / KAW 2/3): ilvD (Q6KZ30)
- Polaromonas naphthalenivorans (strain CJ2): ilvD (A1VR98)
- Polaromonas sp. (strain JS666 / ATCC BAA-500): ilvD (Q12BW0)
- Polynucleobacter asymbioticus (strain DSM 18221 / CIP 109841 / QLW-P1DMWA-1) (Polynucleobacter necessarius subsp. asymbioticus): ilvD (A4SWN4)
- Polynucleobacter necessarius subsp. necessarius (strain STIR1): ilvD (B1XVE9)
- Prochlorococcus marinus (strain AS9601): ilvD (A2BQQ9)
- Prochlorococcus marinus (strain MIT 9211): ilvD (A9BAQ7)
- Prochlorococcus marinus (strain MIT 9215): ilvD (A8G4F2)
- Prochlorococcus marinus (strain MIT 9301): ilvD (A3PCI2)
- Prochlorococcus marinus (strain MIT 9303): ilvD (A2CAC6)
- Prochlorococcus marinus (strain MIT 9312): ilvD (Q31BA3)
- Prochlorococcus marinus (strain MIT 9313): ilvD (Q7TV16)
- Prochlorococcus marinus (strain MIT 9515): ilvD (A2BW57)
- Prochlorococcus marinus (strain NATL2A): ilvD (Q46LF6)
- Prochlorococcus marinus (strain SARG / CCMP1375 / SS120): ilvD (Q7VC95)
- Prochlorococcus marinus subsp. pastoris (strain CCMP1986 / NIES-2087 / MED4): ilvD (Q7V1T1)
- Proteus mirabilis (strain HI4320): ilvD (B4F1U3)
- Pseudoalteromonas atlantica (strain T6c / ATCC BAA-1087): ilvD (Q15MY9)
- Pseudoalteromonas translucida (strain TAC 125): ilvD1 (Q3IJH1), ilvD2 (Q3ID04)
- Pseudomonas aeruginosa (strain ATCC 15692 / DSM 22644 / CIP 104116 / JCM 14847 / LMG 12228 / 1C / PRS 101 / PAO1): ilvD (Q9I6E0)
- Pseudomonas aeruginosa (strain LESB58): ilvD (B7V2R6)
- Pseudomonas aeruginosa (strain UCBPP-PA14): ilvD (Q02U62)
- Pseudomonas entomophila (strain DSM 28517 / CCUG 61470 / CECT 7985 / L48): ilvD (Q1IGF7)
- Pseudomonas fluorescens (strain ATCC BAA-477 / NRRL B-23932 / Pf-5): ilvD (Q4K498)
- Pseudomonas fluorescens (strain Pf0-1): ilvD (Q3K559)
- Pseudomonas fluorescens (strain SBW25): ilvD (C3K3P0)
- Pseudomonas paraeruginosa (strain DSM 24068 / PA7) (Pseudomonas aeruginosa (strain PA7)): ilvD (A6UYF6)
- Pseudomonas putida (strain ATCC 47054 / DSM 6125 / CFBP 8728 / NCIMB 11950 / KT2440): ilvD (Q88CQ2)
- Pseudomonas putida (strain ATCC 700007 / DSM 6899 / JCM 31910 / BCRC 17059 / LMG 24140 / F1): ilvD (A5WAG2)
- Pseudomonas putida (strain GB-1): ilvD (B0KN82)
- Pseudomonas putida (strain W619): ilvD (B1J2M0)
- Pseudomonas savastanoi pv. phaseolicola (strain 1448A / Race 6) (Pseudomonas syringae pv. phaseolicola (strain 1448A / Race 6)): ilvD (Q48PA6)
- Pseudomonas syringae pv. syringae (strain B728a): ilvD (Q4ZZ83)
- Pseudomonas syringae pv. tomato (strain ATCC BAA-871 / DC3000): ilvD (Q87V83)
- Psychrobacter arcticus (strain DSM 17307 / VKM B-2377 / 273-4): ilvD (Q4FS54)
- Psychromonas ingrahamii (strain DSM 17664 / CCUG 51855 / 37): ilvD (A1SRU7)
- Pyrobaculum aerophilum (strain ATCC 51768 / DSM 7523 / JCM 9630 / CIP 104966 / NBRC 100827 / IM2): ilvD (Q8ZYU6)
- Pyrobaculum arsenaticum (strain DSM 13514 / JCM 11321 / PZ6): ilvD (A4WN46)
- Pyrobaculum calidifontis (strain DSM 21063 / JCM 11548 / VA1): ilvD (A3MUK8)
- Pyrobaculum islandicum (strain DSM 4184 / JCM 9189 / GEO3): ilvD (A1RSI5)
- Pyrobaculum neutrophilum (strain DSM 2338 / JCM 9278 / NBRC 100436 / V24Sta) (Thermoproteus neutrophilus): ilvD (B1YBN8)
- Pyrococcus abyssi (strain GE5 / Orsay): ilvD (Q9UZ03)
- Pyrococcus furiosus (strain ATCC 43587 / DSM 3638 / JCM 8422 / Vc1): ilvD (Q8U297)
- Ralstonia nicotianae (strain ATCC BAA-1114 / GMI1000) (Ralstonia solanacearum): ilvD (Q8XWR1)
- Renibacterium salmoninarum (strain ATCC 33209 / DSM 20767 / JCM 11484 / NBRC 15589 / NCIMB 2235): ilvD (A9WP05)
- Rhizobium etli (strain ATCC 51251 / DSM 11541 / JCM 21823 / NBRC 15573 / CFN 42): ilvD (Q2K9I7)
- Rhizobium etli (strain CIAT 652): ilvD (B3PWV1)
- Rhizobium johnstonii (strain DSM 114642 / LMG 32736 / 3841) (Rhizobium leguminosarum bv. viciae): ilvD (Q1MIB2)
- Rhizobium leguminosarum bv. trifolii (strain WSM2304): ilvD (B5ZZ62)
- Rhizobium meliloti (strain 1021) (Ensifer meliloti) (Sinorhizobium meliloti): ilvD (Q92M28)
- Rhizobium rhizogenes (strain K84 / ATCC BAA-868) (Agrobacterium radiobacter): ilvD (B9JDW2)
- Rhodobacter capsulatus (Rhodopseudomonas capsulata): ilvD (P31874)
- Rhodopirellula baltica (strain DSM 10527 / NCIMB 13988 / SH1): ilvD (Q7UJ69)
- Rhodopseudomonas palustris (strain ATCC BAA-98 / CGA009): ilvD (Q6N9S5)
- Rhodopseudomonas palustris (strain BisA53): ilvD (Q07IE7)
- Rhodopseudomonas palustris (strain HaA2): ilvD (Q2ISQ1)
- Rhodopseudomonas palustris (strain TIE-1): ilvD (B3Q6A0)
- Rhodospirillum rubrum (strain ATCC 11170 / ATH 1.1.1 / DSM 467 / LMG 4362 / NCIMB 8255 / S1): ilvD (Q2RTF9)
- Rippkaea orientalis (strain PCC 8801 / RF-1) (Cyanothece sp. (strain PCC 8801)): ilvD (B7JXB4)
- Roseiflexus castenholzii (strain DSM 13941 / HLO8): ilvD (A7NNA3)
- Roseiflexus sp. (strain RS-1): ilvD (A5UY13)
- Ruegeria pomeroyi (strain ATCC 700808 / DSM 15171 / DSS-3) (Silicibacter pomeroyi): ilvD (Q5LN98)
- Ruegeria sp. (strain TM1040) (Silicibacter sp.): ilvD (Q1GDP8)
- Ruminiclostridium cellulolyticum (strain ATCC 35319 / DSM 5812 / JCM 6584 / H10) (Clostridium cellulolyticum): ilvD (B8I5A9)
- Ruthia magnifica subsp. Calyptogena magnifica: ilvD (A1AWH6)
- Saccharolobus islandicus (strain L.S.2.15 / Lassen #1) (Sulfolobus islandicus): ilvD (C3MKM4)
- Saccharolobus islandicus (strain M.14.25 / Kamchatka #1) (Sulfolobus islandicus): ilvD (C3MS47)
- Saccharolobus islandicus (strain M.16.27) (Sulfolobus islandicus): ilvD (C3N1G8)
- Saccharolobus islandicus (strain M.16.4 / Kamchatka #3) (Sulfolobus islandicus): ilvD (C4KKJ8)
- Saccharolobus islandicus (strain Y.G.57.14 / Yellowstone #1) (Sulfolobus islandicus): ilvD (C3N9R7)
- Saccharolobus islandicus (strain Y.N.15.51 / Yellowstone #2) (Sulfolobus islandicus): ilvD (C3NLR8)
- Saccharolobus solfataricus (strain ATCC 35092 / DSM 1617 / JCM 11322 / P2) (Sulfolobus solfataricus): ilvD (Q97UB2)
- Saccharomyces cerevisiae (strain ATCC 204508 / S288c) (Baker's yeast): ILV3 (P39522)
- Saccharophagus degradans (strain 2-40 / ATCC 43961 / DSM 17024): ilvD (Q21NV7)
- Salinispora arenicola (strain CNS-205): ilvD (A8M5F5)
- Salmonella agona (strain SL483): ilvD (B5EZ28)
- Salmonella choleraesuis (strain SC-B67): ilvD (Q57HU7)
- Salmonella dublin (strain CT_02021853): ilvD (B5FN65)
- Salmonella enteritidis PT4 (strain P125109): ilvD (B5QVG2)
- Salmonella gallinarum (strain 287/91 / NCTC 13346): ilvD (B5RFT3)
- Salmonella heidelberg (strain SL476): ilvD (B4TB04)
- Salmonella newport (strain SL254): ilvD (B4SZ17)
- Salmonella paratyphi A (strain AKU_12601): ilvD (B5BIR7)
- Salmonella paratyphi A (strain ATCC 9150 / SARB42): ilvD (Q5PK00)
- Salmonella paratyphi B (strain ATCC BAA-1250 / SPB7): ilvD (A9MXE2)
- Salmonella paratyphi C (strain RKS4594): ilvD (C0Q2U8)
- Salmonella schwarzengrund (strain CVM19633): ilvD (B4TNS1)
- Salmonella typhi: ilvD (Q8Z377)
- Salmonella typhimurium (strain LT2 / SGSC1412 / ATCC 700720): ilvD (P40810)
- Schizosaccharomyces pombe (strain 972 / ATCC 24843) (Fission yeast): SPAC17G8.06c (Q10318)
- Serratia proteamaculans (strain 568): ilvD (A8GL60)
- Shewanella amazonensis (strain ATCC BAA-1098 / SB2B): ilvD (A1SAS5)
- Shewanella baltica (strain OS155 / ATCC BAA-1091): ilvD (A3D9T2)
- Shewanella baltica (strain OS185): ilvD (A6WTI9)
- Shewanella baltica (strain OS195): ilvD (A9L621)
- Shewanella baltica (strain OS223): ilvD (B8E8A9)
- Shewanella denitrificans (strain OS217 / ATCC BAA-1090 / DSM 15013): ilvD (Q12IN9)
- Shewanella frigidimarina (strain NCIMB 400): ilvD (Q088M9)
- Shewanella halifaxensis (strain HAW-EB4): ilvD (B0TJR3)
- Shewanella loihica (strain ATCC BAA-1088 / PV-4): ilvD (A3Q9L6)
- Shewanella oneidensis (strain ATCC 700550 / JCM 31522 / CIP 106686 / LMG 19005 / NCIMB 14063 / MR-1): ilvD (Q8E9D9)
- Shewanella pealeana (strain ATCC 700345 / ANG-SQ1): ilvD (A8GZD9)
- Shewanella piezotolerans (strain WP3 / JCM 13877): ilvD (B8CHS0)
- Shewanella putrefaciens (strain CN-32 / ATCC BAA-453): ilvD (A4YBI7)
- Shewanella sediminis (strain HAW-EB3): ilvD (A8G0Z3)
- Shewanella sp. (strain ANA-3): ilvD (A0KS32)
- Shewanella sp. (strain MR-4): ilvD (Q0HNC3)
- Shewanella sp. (strain MR-7): ilvD (Q0HQG3)
- Shewanella sp. (strain W3-18-1): ilvD (A1RPG2)
- Shewanella woodyi (strain ATCC 51908 / MS32): ilvD (B1KQ88)
- Shigella boydii serotype 18 (strain CDC 3083-94 / BS512): ilvD (B2TU20)
- Shigella boydii serotype 4 (strain Sb227): ilvD (Q31UL3)
- Shigella dysenteriae serotype 1 (strain Sd197): ilvD (Q329V0)
- Shigella flexneri: ilvD (Q83PI6)
- Shigella flexneri serotype 5b (strain 8401): ilvD (Q0SYW3)
- Shigella sonnei (strain Ss046): ilvD (Q3YVJ3)
- Shouchella clausii (strain KSM-K16) (Alkalihalobacillus clausii): ilvD (Q5WEM9)
- Sinorhizobium fredii (strain NBRC 101917 / NGR234): ilvD (C3MIR3)
- Sinorhizobium medicae (strain WSM419) (Ensifer medicae): ilvD (A6UD23)
- Sodalis glossinidius (strain morsitans): ilvD (Q2NQA6)
- Solidesulfovibrio magneticus (strain ATCC 700980 / DSM 13731 / RS-1) (Desulfovibrio magneticus): ilvD (C4XT34)
- Sphingopyxis alaskensis (strain DSM 13593 / LMG 18877 / RB2256) (Sphingomonas alaskensis): ilvD (Q1GTW7)
- Staphylococcus aureus (strain COL): ilvD (Q5HEE8)
- Staphylococcus aureus (strain JH1): ilvD (A6U3D8)
- Staphylococcus aureus (strain JH9): ilvD (A5IUJ9)
- Staphylococcus aureus (strain MRSA252): ilvD (Q6GF19)
- Staphylococcus aureus (strain MSSA476): ilvD (Q6G7Q4)
- Staphylococcus aureus (strain MW2): ilvD (P65158)
- Staphylococcus aureus (strain Mu3 / ATCC 700698): ilvD (A7X4M5)
- Staphylococcus aureus (strain Mu50 / ATCC 700699): ilvD (P65156)
- Staphylococcus aureus (strain N315): ilvD (P65157)
- Staphylococcus aureus (strain NCTC 8325 / PS 47): ilvD (Q2FWK7)
- Staphylococcus aureus (strain Newman): ilvD (A6QIQ0)
- Staphylococcus aureus (strain USA300 / TCH1516): ilvD (A8Z4V6)
- Staphylococcus aureus (strain USA300): ilvD (Q2FF71)
- Staphylococcus aureus (strain bovine RF122 / ET3-1): ilvD (Q2YUF6)
- Staphylococcus carnosus (strain TM300): ilvD (B9DMJ2)
- Staphylococcus epidermidis (strain ATCC 12228 / FDA PCI 1200): ilvD (Q8CNL6)
- Staphylococcus epidermidis (strain ATCC 35984 / DSM 28319 / BCRC 17069 / CCUG 31568 / BM 3577 / RP62A): ilvD (Q5HMG3)
- Staphylococcus haemolyticus (strain JCSC1435): ilvD (Q4L7T6)
- Staphylococcus saprophyticus subsp. saprophyticus (strain ATCC 15305 / DSM 20229 / NCIMB 8711 / NCTC 7292 / S-41): ilvD1 (Q49Z08), ilvD2 (Q49UX2)
- Stenotrophomonas maltophilia (strain K279a): ilvD (B2FMH4)
- Stenotrophomonas maltophilia (strain R551-3): ilvD (B4SMU1)
- Streptococcus mutans serotype c (strain ATCC 700610 / UA159): ilvD (Q8DRT7)
- Streptococcus pneumoniae (strain 70585): ilvD (C1CAX1)
- Streptococcus pneumoniae (strain ATCC 700669 / Spain 23F-1): ilvD (B8ZPQ2)
- Streptococcus pneumoniae (strain ATCC BAA-255 / R6): ilvD (P65160)
- Streptococcus pneumoniae (strain CGSP14): ilvD (B2IN52)
- Streptococcus pneumoniae (strain Hungary19A-6): ilvD (B1I9U2)
- Streptococcus pneumoniae (strain JJA): ilvD (C1CH59)
- Streptococcus pneumoniae (strain P1031): ilvD (C1CNA5)
- Streptococcus pneumoniae (strain Taiwan19F-14): ilvD (C1CU32)
- Streptococcus pneumoniae serotype 19F (strain G54): ilvD (B5E3D3)
- Streptococcus pneumoniae serotype 2 (strain D39 / NCTC 7466): ilvD (Q04I44)
- Streptococcus pneumoniae serotype 4 (strain ATCC BAA-334 / TIGR4): ilvD (P65159)
- Streptococcus sanguinis (strain SK36): ilvD (A3CR42)
- Streptococcus suis (strain 05ZYH33): ilvD (A4VXL9)
- Streptococcus suis (strain 98HAH33): ilvD (A4W3W3)
- Streptococcus thermophilus (strain ATCC BAA-250 / LMG 18311): ilvD (Q5M334)
- Streptococcus thermophilus (strain CNRZ 1066): ilvD (Q5LYH1)
- Streptomyces avermitilis (strain ATCC 31267 / DSM 46492 / JCM 5070 / NBRC 14893 / NCIMB 12804 / NRRL 8165 / MA-4680): ilvD (Q82E99)
- Streptomyces coelicolor (strain ATCC BAA-471 / A3(2) / M145): ilvD (O69198)
- Streptomyces griseus subsp. griseus (strain JCM 4626 / CBS 651.72 / NBRC 13350 / KCC S-0626 / ISP 5235): ilvD (B1VSL0)
- Stutzerimonas stutzeri (strain A1501) (Pseudomonas stutzeri): ilvD (A4VRN4)
- Sulfolobus acidocaldarius (strain ATCC 33909 / DSM 639 / JCM 8929 / NBRC 15157 / NCIMB 11770): ilvD (Q4J860)
- Sulfurihydrogenibium sp. (strain YO3AOP1): ilvD (B2VAB3)
- Sulfurimonas denitrificans (strain ATCC 33889 / DSM 1251) (Thiomicrospira denitrificans (strain ATCC 33889 / DSM 1251)): ilvD (Q30UI5)
- Sulfurisphaera tokodaii (strain DSM 16993 / JCM 10545 / NBRC 100140 / 7) (Sulfolobus tokodaii): ilvD (Q96YK0)
- Sulfurovum sp. (strain NBC37-1): ilvD (A6QD02)
- Symbiobacterium thermophilum (strain DSM 24528 / JCM 14929 / IAM 14863 / T): ilvD (Q67KX6)
- Synechococcus elongatus (strain ATCC 33912 / PCC 7942 / FACHB-805) (Anacystis nidulans R2): ilvD (Q31QL1)
- Synechococcus sp. (strain ATCC 27144 / PCC 6301 / SAUG 1402/1) (Anacystis nidulans): ilvD (Q5N3N2)
- Synechococcus sp. (strain CC9605): ilvD (Q3AK67)
- Synechococcus sp. (strain CC9902): ilvD (Q3AXL0)
- Synechococcus sp. (strain JA-2-3B'a(2-13)) (Cyanobacteria bacterium Yellowstone B-Prime): ilvD (Q2JK60)
- Synechococcus sp. (strain JA-3-3Ab) (Cyanobacteria bacterium Yellowstone A-Prime): ilvD (Q2JTX6)
- Synechococcus sp. (strain RCC307): ilvD (A5GTE2)
- Synechocystis sp. (strain ATCC 27184 / PCC 6803 / Kazusa): ilvD (P74689)
- Syntrophobacter fumaroxidans (strain DSM 10017 / MPOB): ilvD (A0LF54)
- Syntrophotalea carbinolica (strain DSM 2380 / NBRC 103641 / GraBd1) (Pelobacter carbinolicus): ilvD (Q3A3A5)
- Syntrophus aciditrophicus (strain SB): ilvD (Q2LXP6)
- Teredinibacter turnerae (strain ATCC 39867 / T7901): ilvD (C5BMB1)
- Thermobifida fusca (strain YX): ilvD (Q47MS7)
- Thermodesulfovibrio yellowstonii (strain ATCC 51303 / DSM 11347 / YP87): ilvD (B5YKD5)
- Thermosynechococcus vestitus (strain NIES-2133 / IAM M-273 / BP-1): ilvD (Q8DK13)
- Thermotoga maritima (strain ATCC 43589 / DSM 3109 / JCM 10099 / NBRC 100826 / MSB8): ilvD (Q9WZ21)
- Thermotoga petrophila (strain ATCC BAA-488 / DSM 13995 / JCM 10881 / RKU-1): ilvD (A5IJM4)
- Thermotoga sp. (strain RQ2): ilvD (B1L8U4)
- Thermus thermophilus (strain ATCC 27634 / DSM 579 / HB8): ilvD (Q5SIY0)
- Thermus thermophilus (strain ATCC BAA-163 / DSM 7039 / HB27): ilvD (Q72JA8)
- Tolumonas auensis (strain DSM 9187 / NBRC 110442 / TA 4): ilvD (C4LDS1)
- Tremblaya princeps: ilvD (Q8KTS9)
- Trichlorobacter lovleyi (strain ATCC BAA-1151 / DSM 17278 / SZ) (Geobacter lovleyi): ilvD (B3E5X8)
- Trichodesmium erythraeum (strain IMS101): ilvD (Q11AD1)
- Tropheryma whipplei (strain TW08/27) (Whipple's bacillus): ilvD (Q83HI6)
- Tropheryma whipplei (strain Twist) (Whipple's bacillus): ilvD (Q83GP9)
- Verminephrobacter eiseniae (strain EF01-2): ilvD (A1WMU5)
- Vesicomyosocius okutanii subsp. Calyptogena okutanii (strain HA): ilvD (A5CWQ3)
- Vibrio atlanticus (strain LGP32) (Vibrio splendidus (strain Mel32)): ilvD (B7VMZ0)
- Vibrio cholerae serotype O1 (strain ATCC 39315 / El Tor Inaba N16961): ilvD (Q9KVW0)
- Vibrio cholerae serotype O1 (strain ATCC 39541 / Classical Ogawa 395 / O395): ilvD (A5F497)
- Vibrio cholerae serotype O1 (strain M66-2): ilvD (C3LPA1)
- Vibrio parahaemolyticus serotype O3:K6 (strain RIMD 2210633): ilvD (Q87KB6)
- Vibrio vulnificus (strain CMCP6): ilvD (Q8DDG1)
- Vibrio vulnificus (strain YJ016): ilvD (Q7MGI8)
- Wolinella succinogenes (strain ATCC 29543 / DSM 1740 / CCUG 13145 / JCM 31913 / LMG 7466 / NCTC 11488 / FDC 602W) (Vibrio succinogenes): ilvD (Q7MAN4)
- Xanthobacter versatilis: ilvD (A7IBD6)
- Xanthomonas campestris pv. campestris (strain 8004): ilvD (Q4UZT2)
- Xanthomonas campestris pv. campestris (strain ATCC 33913 / DSM 3586 / NCPPB 528 / LMG 568 / P 25): ilvD (Q8PDJ3)
- Xanthomonas campestris pv. campestris (strain B100): ilvD (B0RMB4)
- Xanthomonas citri pv. citri (strain 306): ilvD (Q8PQI0)
- Xanthomonas euvesicatoria pv. vesicatoria (strain 85-10) (Xanthomonas campestris pv. vesicatoria): ilvD (Q3BYS5)
- Xanthomonas oryzae pv. oryzae (strain KACC10331 / KXO85): ilvD (Q5GUY8)
- Xanthomonas oryzae pv. oryzae (strain MAFF 311018): ilvD (Q2NY76)
- Xanthomonas oryzae pv. oryzae (strain PXO99A): ilvD (B2SK80)
- Xylella fastidiosa (strain 9a5c): ilvD (Q9PH47)
- Xylella fastidiosa (strain M12): ilvD (B0U281)
- Xylella fastidiosa (strain M23): ilvD (B2I699)
- Xylella fastidiosa (strain Temecula1 / ATCC 700964): ilvD (Q87F63)
- Yersinia enterocolitica serotype O:8 / biotype 1B (strain NCTC 13174 / 8081): ilvD (A1JI53)
- Yersinia pestis: ilvD (Q8ZAB3)
- Yersinia pestis (strain Pestoides F): ilvD (A4TRE8)
- Yersinia pestis bv. Antiqua (strain Angola): ilvD (A9R8F3)
- Yersinia pestis bv. Antiqua (strain Antiqua): ilvD (Q1CBS9)
- Yersinia pestis bv. Antiqua (strain Nepal516): ilvD (Q1CNM8)
- Yersinia pseudotuberculosis serotype I (strain IP32953): ilvD (Q66G45)
- Yersinia pseudotuberculosis serotype IB (strain PB1/+): ilvD (B2JZH0)
- Yersinia pseudotuberculosis serotype O:1b (strain IP 31758): ilvD (A7FD26)
- Yersinia pseudotuberculosis serotype O:3 (strain YPIII): ilvD (B1JQ32)
- Zymomonas mobilis subsp. mobilis (strain ATCC 31821 / ZM4 / CP4): ilvD (Q5NLJ4)
